Phospholipid metabolism in Chelativorans sp. (strain BNC1)

Class: Lipid metabolism

Member: Phosphate acyltransferase, gene plsX (Meso_1145), UniProt Q11J84, EC 2.3.1.274
  a fatty acyl-[ACP] + phosphate = an acyl phosphate + holo-[ACP] [RHEA:42292]
  Location: Cytoplasm
  Evidence for the pathway: by sequence model
